kinetochore protein Spc24, fungi type
KEGG ortholog K11557
Symbol: SPC24

[Genes in model organisms]
Saccharomyces cerevisiae (budding yeast): SPC24
Schizosaccharomyces pombe (fission yeast): spc24
